Candidate Homo sapiens genes, from OCR of the figure and alias matching: NFATC1, NFKBIA, RELA, SYT1, GORASP1, WNK1

Caption: A schematic illustration showing that puerarin has inhibitory effects on osteolysis in vivo and RANKL‐induced osteoclast formation in vitro. Puerarin suppressed the inflammatory response and maintained balance in the bone environment. In addition, puerarin attenuated the upregulation of p65 phosphorylation and the activation of the downstream transcription factor NFATc1. Our results showed that puerarin inhibits osteoclastogenesis by inhibiting the NF‐κB signalling pathway
Paper: Puerarin inhibits titanium particle‐induced osteolysis and RANKL‐induced osteoclastogenesis via suppression of the NF‐κB signaling pathway. Wenkai Tang, et al. J Cell Mol Med. 2020 Oct;24(20):11972-11983. PMC7578865, SF1
Pathway figure: Schematic illustration showing that puerarin has inhibitory effects on osteolysis in vivo and RANKL‐induced osteoclast formation in vitro
